Curated chemical-gene interactions, Comparative Toxicogenomics Database
Organism: Bos taurus

Interactions in context:
- [TNF protein results in increased expression of ABCB1 protein] which results in increased export of the compound (PMID 21104926)
- Ketoconazole inhibits the reaction [TNF protein results in increased export of the compound] (PMID 21104926)
- TNF protein results in increased export of the compound (PMID 21104926)
- Verapamil inhibits the reaction [TNF protein results in increased export of the compound] (PMID 21104926)

Effects on cell and tissue processes:
- [TNF protein results in increased export of the compound] which results in decreased transepithelial transport, in Mammary Glands, Animal, Epithelial Cells, Cells, Cultured (PMID 21104926)

Compound: Digoxin (MeSH D004077)
